ModelSEED model template for fungi. Each reaction is followed by the functional roles that bring it into a model.

L-Glutamate + GTP + coenzyme ferredoxin 420-3 <=> Phosphate + GDP + H+ + coenzyme ferredoxin 420-4 (rxn10528; gapfilling)
L-Glutamate + GTP + coenzyme ferredoxin 420-4 <=> Phosphate + GDP + H+ + coenzyme ferredoxin 420-5 (rxn10529; gapfilling)
L-Glutamate + GTP + coenzyme ferredoxin 420-5 <=> Phosphate + GDP + H+ + coenzyme ferredoxin 420-6 (rxn10530; gapfilling)
L-Glutamate + GTP + coenzyme ferredoxin 420-6 <=> Phosphate + GDP + H+ + coenzyme ferredoxin 420-7 (rxn10531; gapfilling)
H2O + Glycogen <=> D-Glucose + glycogen(n-1) (rxn10533; gapfilling)
2-Oxoglutarate + L-Glutamine + coenzyme ferredoxin 420-2 (reduced) <=> 2 L-Glutamate + coenzyme ferredoxin 420-2 (oxidized) (rxn10535; gapfilling)
Isopentenyldiphosphate + 3-hydroxy-geranyl diphsophate <=> PPi + 3-hydroxy-farnesyl diphosphate (rxn10538; gapfilling)
7,8-Dihydromethanopterin + coenzyme ferredoxin 420-2 (reduced) <=> H4MPT + coenzyme ferredoxin 420-2 (oxidized) (rxn10540; gapfilling)
L-Glutamate + GTP + H4MPT <=> Phosphate + GDP + H+ + tetrahydrosarcinapterin (rxn10544; gapfilling)
H2O + 7,8-dihydropterin-6-ylmethyl-1-(4-aminophenyl)-1-deoxy-D-ribitol 5'-phosphate <=> Phosphate + 7,8-dihydropterin-6-ylmethyl-1-(4-aminophenyl)-1-deoxy-D-ribitol (rxn10545; gapfilling)
ATP + 7,8-dihydropterin-6-ylmethyl-1-(4-aminophenyl)-1-deoxy-5-[1-A-D-ribofuranosyl 5'-diphosphate]-D-ribitol <=> ADP + 7,8-dihydropterin-6-ylmethyl-1-(4-aminophenyl)-1-deoxy-5-[1-A-D-ribofuranosyl 5'-triphosphate]-D-ribitol (rxn10548; gapfilling)
S-Adenosyl-L-methionine + monomethylated 7,8-dihydromethanoterin <=> S-Adenosyl-homocysteine + H+ + 7,8-Dihydromethanopterin (rxn10551; gapfilling)
7,8-dihydropterin-6-ylmethyl-4-(B-D-ribofuranosyl) aminobenzene 5'-phosphate + coenzyme ferredoxin 420-2 (reduced) <=> 7,8-dihydropterin-6-ylmethyl-1-(4-aminophenyl)-1-deoxy-D-ribitol 5'-phosphate + coenzyme ferredoxin 420-2 (oxidized) (rxn10552; gapfilling)
H+ + 2-O-(3'-hydroxy)phytanyl-3-O-phytanyl-sn-glycero-l-phosphoserine <=> CO2 + 2-O-(3'-hydroxy)phytanyl-3-O-phytanyl-sn-glycero-l-phosphoethanolamine (rxn10553; gapfilling)
7 NADPH + 7 H+ + 2-O-(3'-hydroxy)geranyl-3-O-geranyl-sn-glycerol-1-phospho-3'-sn-glycerol <=> 7 NADP + 2-O-(3'-hydroxy)phytanyl-3-O-phytanyl-sn-glycerol-1-phospho-3'-sn-glycerol (rxn10554; gapfilling)
CoA + Indolepyruvate + 2 ferredoxin (oxidized) 2[4Fe-4S] <=> CO2 + H+ + S-2-(Indol-3-yl)acetyl-CoA + 2 ferredoxin (reduced) 2[4Fe-4S] (rxn10561; gapfilling)
CoA + Phenylpyruvate + 2 ferredoxin (oxidized) 2[4Fe-4S] <=> CO2 + H+ + Phenylacetyl-CoA + 2 ferredoxin (reduced) 2[4Fe-4S] (rxn10562; gapfilling)
CoA + p-hydroxyphenylpyruvate + 2 ferredoxin (oxidized) 2[4Fe-4S] <=> CO2 + H+ + 4-Hydroxyphenylacetyl-CoA + 2 ferredoxin (reduced) 2[4Fe-4S] (rxn10563; gapfilling)
NADH + H+ + Isopentenyldiphosphate + coenzyme ferredoxin 420-2 (oxidized) <=> NAD + DMAPP + coenzyme ferredoxin 420-2 (reduced) (rxn10564; gapfilling)
NADPH + H+ + Isopentenyldiphosphate + coenzyme ferredoxin 420-2 (oxidized) <=> NADP + DMAPP + coenzyme ferredoxin 420-2 (reduced) (rxn10565; gapfilling)
GTP + H+ + 2-phospho-L-lactate <=> PPi + lactyl-(2)-diphospho-(5')-guanosine (rxn10567; gapfilling)
CoM + monomethylamine <=> NH3 + Methyl CoM (rxn10572; gapfilling)
Methyl sulfide + CoM <=> MTTL + Methyl CoM (rxn10574; gapfilling)
H+ + formyltetrahydrosarcinapterin <=> H2O + methenyl-tetrahydrosarcinapterin (rxn10575; gapfilling)
H2O + dATP <=> Phosphate + H+ + dADP (rxn10583; gapfilling)
H2O + dCTP <=> Phosphate + H+ + dCDP (rxn10584; gapfilling)
CoA + 2-Oxoglutarate + 2 ferredoxin (oxidized) 2[4Fe-4S] <=> CO2 + H+ + Succinyl-CoA + 2 ferredoxin (reduced) 2[4Fe-4S] (rxn10585; gapfilling)
ATP + CoA + Indoleacetate <=> PPi + AMP + S-2-(Indol-3-yl)acetyl-CoA (rxn10586; gapfilling)
CoA + Pyruvate + 2 ferredoxin (oxidized) 2[4Fe-4S] <=> CO2 + Acetyl-CoA + H+ + 2 ferredoxin (reduced) 2[4Fe-4S] (rxn10588; gapfilling)
CoA + 2-Oxobutyrate + 2 ferredoxin (oxidized) 2[4Fe-4S] <=> CO2 + H+ + Propionyl-CoA + 2 ferredoxin (reduced) 2[4Fe-4S] (rxn10589; gapfilling)
H2O + PRPP <=> Phosphate + H+ + Ribose 1,5-bisphosphate (rxn10591; gapfilling)
Ribose 1,5-bisphosphate <=> D-Ribulose 1,5-bisphosphate (rxn10594; gapfilling)
NADH + 2 H+ + 2-(sulfomethyl)thiazolidine-4-carboxylic acid <=> NAD + sulfoethylcysteine (rxn10598; gapfilling)
S-homocitrate <=> H2O + cis-Homoaconitate (rxn10599; gapfilling)
NAD + L-sulfolactate <=> NADH + H+ + 3-Sulfopyruvate (rxn10601; gapfilling)
NADP + L-sulfolactate <=> NADPH + H+ + 3-Sulfopyruvate (rxn10602; gapfilling)
L-Cysteine + Sulfoacetaldehyde <=> H2O + H+ + 2-(sulfomethyl)thiazolidine-4-carboxylic acid (rxn10603; gapfilling)
H2O + trans-homoaconitate <=> S-homocitrate (rxn10608; gapfilling)
ATP + L-Threonine <=> ADP + H+ + L-Threonine phosphate (rxn10609; gapfilling)
NAD + threo-isohomocitrate <=> NADH + CO2 + 2-oxohexanedioic acid (rxn10612; gapfilling)
H2S2O3 + H2 <=> H+ + Sulfite + H2S (rxn10615; gapfilling)
CoA + 3-Methyl-2-oxobutanoate + 2 ferredoxin (oxidized) 2[4Fe-4S] <=> CO2 + H+ + Isobutyryl-CoA + 2 ferredoxin (reduced) 2[4Fe-4S] (rxn10618; gapfilling)
Fumarate + Menaquinol6 <=> Succinate + Menaquinone6 (rxn10619; gapfilling)
GTP + Toxopyrimidine <=> GDP + H+ + 4-Amino-5-phosphomethyl-2-methylpyrimidine (rxn10620; gapfilling)
Fe+2 + sirohydrochlorin 2 <=> 2 H+ + Siroheme (rxn10623; gapfilling)
4-Oxobutanoate + Isochorismate <=> Pyruvate + SHCHC (rxn10626; gapfilling)
S-Adenosyl-L-methionine + cyclopropanated methoxy-meroacid ACP (1 cyclopropane ring) <=> S-Adenosyl-homocysteine + H+ + cyclopropanated methoxy-meroacid ACP (2 cyclopropane rings) (rxn10629; gapfilling)
AMP + 2 H+ + cyclopropanated methyl hydroxy keto meroacid ACP (1 cyclopropane ring) <=> ACP + cyclopropanated methyl hydroxy keto meroacid AMP (1 cyclopropane ring) (rxn10634; gapfilling)
CoA + 2 H+ + hexacosanoate <=> H2O + Hexacosanoyl-CoA (rxn10638; gapfilling)
AMP + 2 H+ + cyclopropanated methyl hydroxy methoxy meroacid ACP (1 cyclopropane ring) <=> ACP + cyclopropanated methyl hydroxy methoxy meroacid AMP (1 cyclopropane ring) (rxn10644; gapfilling)
2 H+ + Glycerol-3-phosphate + 10methyl stearyoyl-ACP <=> ACP + 1-Acyl-sn-glycerol 3-phosphate (branched C19:0) (rxn10645; gapfilling)
AMP + 2 H+ + cyclopropanated keto-meroacid ACP (2 cyclopropane rings) <=> ACP + cyclopropanated keto-meroacid AMP (2 cyclopropane rings) (rxn10651; gapfilling)
ACP + phenol palmitic coenzyme A <=> CoA + 2 H+ + phenol palmitic acid ACP (rxn10653; gapfilling)
S-Adenosyl-L-methionine + methyl hydroxy methoxy meroacid ACP <=> S-Adenosyl-homocysteine + H+ + cyclopropanated methyl hydroxy methoxy meroacid ACP (1 cyclopropane ring) (rxn10655; gapfilling)
ATP + ACP + 10-methylstearic acid <=> PPi + AMP + H+ + 10methyl stearyoyl-ACP (rxn10658; gapfilling)
AMP + 2 H+ + cyclopropanated methoxy-meroacid ACP (2 cyclopropane rings) <=> ACP + cyclopropanated methoxy-meroacid AMP (2 cyclopropane rings) (rxn10661; gapfilling)
7 H2O + ATP + 7 NAD + 8 CoA + 6 FAD + hexadecenoate <=> 7 NADH + PPi + AMP + 8 Acetyl-CoA + 7 H+ + 6 FADH2 (rxn10663; gapfilling)
D-Arabinose + 3 decaprenylphosphoryl-beta-D-arabinofuranose <=> 3 (E,E,E,E,E,E,E,Z,Z) decaprenyl phosphate + tetra-arabinofuranoside (rxn10664; gapfilling)
3 NADPH + O2 + 4 H+ + Malonyl-CoA + Myristic acid <=> 3 H2O + 3 NADP + CoA + CO2 + hexadecenoate (rxn10665; gapfilling)
D-Arabinose + 5 decaprenylphosphoryl-beta-D-arabinofuranose <=> 5 (E,E,E,E,E,E,E,Z,Z) decaprenyl phosphate + hexa arabinofuranoside (rxn10666; gapfilling)
3 NADPH + O2 + 4 H+ + Malonyl-CoA + Palmitate <=> 3 H2O + 3 NADP + CoA + CO2 + octadecenoate (rxn10667; gapfilling)
H+ + 1-hexadecanoyl-sn-glycerol 3-phosphate + 10methyl stearyoyl-ACP <=> ACP + 1,2-sn-glycerol 3-phosphate (rxn10670; gapfilling)
3-phosphoadenylylsulfate + TRHL <=> Adenosine 3-5-bisphosphate + H+ + trehalose 2 sulfate (rxn10671; gapfilling)
L-Inositol + cdp diacylglycerol (C16:0, C19:0) <=> CMP + H+ + phosphatidyl 1D myo inositol (C16:0, C19:0) (rxn10672; gapfilling)
4 H+ + Palmitate + TRHL + hepta-methyl triacontanoic acid (C30:0, plus 7 methyl branches) + 2 octa-methyl tetracontatricosanoic acid (C34:0, 8 methyl-branched carbons) <=> 4 H2O + tetra-acyl trehalose (rxn10674; gapfilling)
H2O + Phosphatidylglycerophosphate (hexadecanoyl, tuberculostearoyl, C16:0, C19:0) <=> Phosphate + H+ + Phosphatidylglycerol (hexadecanoyl, methylstearoyl) (rxn10676; gapfilling)
acyl phosphatidylinositol mannoside di-mannose (tuberculosis) + (E,E,E,E,E,E,E,Z,Z) decaprenyl mannose phosphate <=> acyl phosphatidylinositol mannoside tri-mannose (tuberculosis) + (E,E,E,E,E,E,E,Z,Z) decaprenyl phosphate (rxn10677; gapfilling)
2 Phosphatidylglycerol (hexadecanoyl, methylstearoyl) <=> Glycerol + cardiolipin (dihexadecanoyl, dimethylstearoyl) (rxn10678; gapfilling)
CTP + 1,2-sn-glycerol 3-phosphate <=> PPi + cdp diacylglycerol (C16:0, C19:0) (rxn10679; gapfilling)
H2O + decaprenylphosphoryl-beta-D-5-phosphoarabinofuranose <=> Phosphate + H+ + decaprenylphosphoryl-beta-D-arabinofuranose (rxn10681; gapfilling)
10 NADPH + 15 H+ + 4 Malonyl-CoA + D-methylmalonyl-CoA + octanoate <=> 5 H2O + 10 NADP + 5 CoA + 5 CO2 + 10-methylstearic acid (rxn10682; gapfilling)
2 NADPH + 3 H+ + Palmitate + D-methylmalonyl-CoA <=> H2O + 2 NADP + CoA + CO2 + methyl octadecanoate (rxn10683; gapfilling)
GDP-mannose + phosphatidylinositol mannoside tetra-mannose (tuberculosis) <=> GDP + H+ + phosphatidylinositol mannoside penta-mannose (tuberculosis) (rxn10684; gapfilling)
ATP + CoA + H+ + phthiocerol precursor <=> PPi + AMP + phthiocerol precursor bound coenzyme A (rxn10688; gapfilling)
decaprenylphosphoryl-beta-D-arabinofuranose + galactofuranosyl(30)-rhamanosyl-N-acetylglucosamyl-undecaprenyl diphosphate (M tb) <=> arabinofuranose-galactofuranosyl(30)-rhamanosyl-N-acetylglucosamyl-undecaprenyl diphosphate (M tb) + (E,E,E,E,E,E,E,Z,Z) decaprenyl phosphate (rxn10690; gapfilling)
NADPH + S-Adenosyl-L-methionine + phenolic phthiodiolone <=> NADP + S-Adenosyl-homocysteine + phenolphtiocerol (rxn10691; gapfilling)
H2O + phenolic phthiocerol precursor bound ACP <=> ACP + phenolic phthiocerol precursor (rxn10692; gapfilling)
Glycerol-3-phosphate + cdp diacylglycerol (C16:0, C19:0) <=> CMP + Phosphatidylglycerophosphate (hexadecanoyl, tuberculostearoyl, C16:0, C19:0) (rxn10694; gapfilling)
arabinofuranose-galactofuranosyl(30)-rhamanosyl-N-acetylglucosamyl-undecaprenyl diphosphate (M tb) + arabinan complex (Mtb) <=> H2O + arabinan-arabinofuranose-galactofuranosyl(30)-rhamanosyl-N-acetylglucosamyl-undecaprenyl diphosphate (M tb) (rxn10695; gapfilling)
acyl phosphatidylinositol mannoside tri-mannose (tuberculosis) + (E,E,E,E,E,E,E,Z,Z) decaprenyl mannose phosphate <=> acyl phosphatidylinositol mannoside tetra-mannose (tuberculosis) + (E,E,E,E,E,E,E,Z,Z) decaprenyl phosphate (rxn10696; gapfilling)
H2O + phthiocerol precursor bound ACP <=> ACP + phthiocerol precursor (rxn10699; gapfilling)
NADPH + S-Adenosyl-L-methionine + phthiodolone <=> NADP + S-Adenosyl-homocysteine + phthiocerol A (rxn10700; gapfilling)
GDP-mannose + phosphatidylinositol mannoside di-mannose (tuberculosis) <=> GDP + H+ + phosphatidylinositol mannoside tri-mannose (tuberculosis) (rxn10701; gapfilling)
2 NADPH + 3 H+ + D-methylmalonyl-CoA + penta-methyl hexacosanoate <=> H2O + 2 NADP + CoA + CO2 + hexa-methyl octacosanoate (rxn10702; gapfilling)
4 S-Adenosyl-L-methionine + fucose rhamnose rhamnose phenol phthiocerol dimycocerosate (Mtb) <=> 4 S-Adenosyl-homocysteine + 4 H+ + phenolic glycolipid (Mtb) (rxn10703; gapfilling)
Glycerol-3-phosphate + cdp diacylglycerol (C19:0, C19:0) <=> CMP + Phosphatidylglycerophosphate (dituberculostearoyl, C19:0) (rxn10704; gapfilling)
10 NADPH + 14 H+ + 2 Malonyl-CoA + 2 D-methylmalonyl-CoA + phenol palmitic acid ACP <=> 5 H2O + 10 NADP + 4 CoA + 2 CO2 + phenolic phthiocerol precursor bound ACP (rxn10708; gapfilling)
GDP-mannose + phosphatidylinositol mannoside penta-mannose (tuberculosis) <=> GDP + H+ + phosphatidylinositol mannoside hexa-mannose (tuberculosis) (rxn10711; gapfilling)
H2O + cdp diacylglycerol (C16:0, C19:0) <=> CMP + H+ + 1,2-sn-glycerol 3-phosphate (rxn10713; gapfilling)
H2O + Phosphatidylglycerophosphate (dituberculostearoyl, C19:0) <=> Phosphate + H+ + Phosphatidylglycerol (dimethylstearoyl, C19:0) (rxn10714; gapfilling)
2 NADPH + 3 H+ + D-methylmalonyl-CoA + dimethyl lignoceric acid <=> H2O + 2 NADP + CoA + CO2 + tri-methyl hexacosanoate (rxn10715; gapfilling)
2 H+ + phenolphtiocerol + 2 tetra-methyl octacosanoate <=> 2 H2O + phenol phthiocerol dimycocerosate (Mtb) (rxn10716; gapfilling)
2 NADPH + 3 H+ + D-methylmalonyl-CoA + tri-methyl lignoceric acid <=> H2O + 2 NADP + CoA + CO2 + penta-methyl hexacosanoate (rxn10717; gapfilling)
16 NADPH + 16 H+ + 8 Malonyl-acyl-carrierprotein- + 4-hydroxybenzoyl ACP <=> 8 H2O + 16 NADP + 8 CO2 + 8 ACP + phenol palmitic acid ACP (rxn10718; gapfilling)
12 D-Arabinose + 8 mannose capped hexa arabinofuranoside + 12 tetra-arabinofuranoside <=> 32 H2O + arabinan complex (Mtb) (rxn10719; gapfilling)
ACP + phthiocerol precursor bound coenzyme A <=> CoA + 2 H+ + phthiocerol precursor bound ACP (rxn10720; gapfilling)
dTDP-rhamnose + phenol phthiocerol dimycocerosate (Mtb) <=> H+ + dTDP + rhamnose phenol phthiocerol dimycocerosate (Mtb) (rxn10721; gapfilling)
2 NADPH + 3 H+ + D-methylmalonyl-CoA + methyl behenic acid <=> H2O + 2 NADP + CoA + CO2 + dimethyl lignoceric acid (rxn10725; gapfilling)
GDP-L-fucose + rhamnose rhamnose phenol phthiocerol dimycocerosate (Mtb) <=> GDP + H+ + fucose rhamnose rhamnose phenol phthiocerol dimycocerosate (Mtb) (rxn10727; gapfilling)
2 NADPH + 3 H+ + D-methylmalonyl-CoA + hepta-methyl triacontanoic acid (C30:0, plus 7 methyl branches) <=> H2O + 2 NADP + CoA + CO2 + octa-methyl dotriacontanoic acid (C32:0 with 7 methyl branches) (rxn10728; gapfilling)
ATP + 2 O2 + 2 L-Lysine + L-Serine + SALC + (R)-3-Hydroxybutanoate + Octadecenoyl-CoA <=> 5 H2O + ADP + Phosphate + CoA + CO2 + 2 H+ + mycobactin T (rxn10730; gapfilling)
2 NADPH + 3 H+ + D-methylmalonyl-CoA + hexa-methyl triacontanoic acid (C30:0, plus 6 methyl branches) <=> H2O + 2 NADP + CoA + CO2 + hepta-methyl dotriacontanoic acid (7 methyl branches) (rxn10731; gapfilling)
Palmitoyl-CoA + phosphatidylinositol mannoside di-mannose (tuberculosis) <=> CoA + acyl phosphatidylinositol mannoside di-mannose (tuberculosis) (rxn10732; gapfilling)
2 NADPH + 3 H+ + D-methylmalonyl-CoA + penta-methyl octacosanoate <=> H2O + 2 NADP + CoA + CO2 + hexa-methyl triacontanoic acid (C30:0, plus 6 methyl branches) (rxn10733; gapfilling)
GDP-mannose + phosphatidyl 1D myo inositol (C16:0, C19:0) <=> GDP + H+ + phosphatidylinositol mannoside (tuberculosis) (rxn10734; gapfilling)
2 NADPH + 3 H+ + D-methylmalonyl-CoA + methyl octadecanoate <=> H2O + 2 NADP + CoA + CO2 + di-methyl arachic acid (rxn10735; gapfilling)
2 NADPH + 3 H+ + D-methylmalonyl-CoA + tri-methyl hexacosanoate <=> H2O + 2 NADP + CoA + CO2 + tetra-methyl octacosanoate (rxn10738; gapfilling)
5-phosphoarabinose pyrophosphate + (E,E,E,E,E,E,E,Z,Z) decaprenyl phosphate <=> PPi + H+ + decaprenylphosphoryl-beta-D-5-phosphoarabinofuranose (rxn10740; gapfilling)
2 H+ + TRHL + methoxy mycolate (1 cyclopropanated ring) + mycolate (2 cyclopropanated rings) <=> 2 H2O + trehalose dimycolate (alpha mycolate+methoxymycolate) (rxn10741; gapfilling)
4 H+ + Palmitate + hepta-methyl triacontanoic acid (C30:0, plus 7 methyl branches) + 2 octa-methyl tetracontatricosanoic acid (C34:0, 8 methyl-branched carbons) + trehalose 2 sulfate <=> 4 H2O + sulfonated tetra-acyl trehalose (rxn10742; gapfilling)
GDP-mannose + phosphatidylinositol mannoside (tuberculosis) <=> GDP + H+ + phosphatidylinositol mannoside di-mannose (tuberculosis) (rxn10743; gapfilling)
H+ + phenolic phthiocerol precursor <=> CO2 + phenolic phthiodiolone (rxn10744; gapfilling)
GDP-mannose + phosphatidylinositol mannoside tri-mannose (tuberculosis) <=> GDP + H+ + phosphatidylinositol mannoside tetra-mannose (tuberculosis) (rxn10745; gapfilling)
2 NADPH + 3 H+ + D-methylmalonyl-CoA + hexa-methyl octacosanoate <=> H2O + 2 NADP + CoA + CO2 + hepta-methyl triacontanoic acid (C30:0, plus 7 methyl branches) (rxn10746; gapfilling)
NADPH + O2 + H+ + octa-methyl tetracontatricosanoic acid (C34:0, 8 methyl-branched carbons) <=> H2O + NADP + 10 hydroxy octa-methyl tetracontatricosanoic acid (C34:0, 8 methyl-branched carbons, 1 hydroxylated carbon) (rxn10747; gapfilling)
2 NADPH + 3 H+ + D-methylmalonyl-CoA + hepta-methyl dotriacontanoic acid (7 methyl branches) <=> H2O + 2 NADP + CoA + CO2 + octa-methyl tetracontatricosanoic acid (C34:0, 8 methyl-branched carbons) (rxn10750; gapfilling)
GDP-mannose + (E,E,E,E,E,E,E,Z,Z) decaprenyl phosphate <=> GDP + H+ + (E,E,E,E,E,E,E,Z,Z) decaprenyl mannose phosphate (rxn10751; gapfilling)
ATP + 4-Hydroxybenzoate + ACP <=> PPi + AMP + H+ + 4-hydroxybenzoyl ACP (rxn10752; gapfilling)
5-L-Glutamyl-L-alanine <=> L-Alanine + 5-Oxoproline (rxn10753; gapfilling)
2 NADPH + 3 H+ + D-methylmalonyl-CoA + di-methyl arachic acid <=> H2O + 2 NADP + CoA + CO2 + tri-methyl behenic acid (rxn10754; gapfilling)
2 NADPH + 3 H+ + D-methylmalonyl-CoA + tetra-methyl hexacosanoate <=> H2O + 2 NADP + CoA + CO2 + penta-methyl octacosanoate (rxn10755; gapfilling)
2 H+ + phthiocerol A + 2 tetra-methyl octacosanoate <=> 2 H2O + phthiocerol dimycocerosate A (Mtb) (rxn10756; gapfilling)
GDP-mannose + acyl phosphatidylinositol mannoside (tuberculosis) <=> GDP + H+ + acyl phosphatidylinositol mannoside di-mannose (tuberculosis) (rxn10757; gapfilling)
dTDP-rhamnose + rhamnose phenol phthiocerol dimycocerosate (Mtb) <=> H+ + dTDP + rhamnose rhamnose phenol phthiocerol dimycocerosate (Mtb) (rxn10760; gapfilling)
H+ + phthiocerol precursor <=> CO2 + phthiodolone (rxn10762; gapfilling)
Palmitoyl-CoA + acyl phosphatidylinositol mannoside di-mannose (tuberculosis) <=> CoA + di-acyl phosphatidylinositol mannoside di-mannose (tuberculosis) (rxn10763; gapfilling)
Palmitoyl-CoA + phosphatidylinositol mannoside (tuberculosis) <=> CoA + acyl phosphatidylinositol mannoside (tuberculosis) (rxn10764; gapfilling)
2 NADPH + 3 H+ + D-methylmalonyl-CoA + tri-methyl behenic acid <=> H2O + 2 NADP + CoA + CO2 + tri-methyl lignoceric acid (rxn10766; gapfilling)
H2 + 2 ferredoxin (oxidized) 2[4Fe-4S] <=> 2 H+ + 2 ferredoxin (reduced) 2[4Fe-4S] (rxn10767; gapfilling)
GTP + Adenosine <=> AMP + GDP + H+ (rxn10768; gapfilling)
Adenosine + dGTP <=> AMP + H+ + dGDP (rxn10769; gapfilling)
Dithiothreitol + Selenocysteine <=> L-Alanine + H+ + Oxidized dithiothreitol + Selenide (rxn10771; gapfilling)
ATP + meso-2,6-Diaminopimelate + UDP-N-glycolylmuramoyl-L-alanyl-D-glutamate <=> ADP + Phosphate + H+ + UDP-N-glycolylmuramoyl-L-alanyl-D-gamma-glutamyl-meso-2,6-diaminopimelate (rxn10774; gapfilling)
ATP + Ala-Ala + UDP-N-glycolylmuramoyl-L-alanyl-D-gamma-glutamyl-meso-2,6-diaminopimelate <=> ADP + Phosphate + H+ + UDP-N-glycolylmuramoyl-L-alanyl-D-glutamyl-meso-2,6-diaminopimeloyl-D-alanyl-D-alanine (rxn10775; gapfilling)
UDP-N-acetylglucosamine + Undecaprenyl-diphospho-N-glycolylmuramoyl-L-alanyl-D-glutamyl-meso-2,6-diaminopimeloyl-D-alanyl-D-alanine <=> UDP + H+ + Undecaprenyl-diphospho-N-glycolylmuramoyl-(N-acetylglucosamine)-L-ala-D-glu-meso-2,6-diaminopimeloyl-D-ala-D-ala (rxn10776; gapfilling)
Undecaprenylphosphate + UDP-N-glycolylmuramoyl-L-alanyl-D-glutamyl-meso-2,6-diaminopimeloyl-D-alanyl-D-alanine <=> UMP + Undecaprenyl-diphospho-N-glycolylmuramoyl-L-alanyl-D-glutamyl-meso-2,6-diaminopimeloyl-D-alanyl-D-alanine (rxn10778; gapfilling)
PRPP + (E,E,E,E,E,E,E,Z,Z) decaprenyl phosphate <=> PPi + decaprenylphosphoryl-beta-D-5-phosphoribose (rxn10784; gapfilling)
H2O + decaprenylphosphoryl-beta-D-5-phosphoribose <=> Phosphate + decaprenylphosphoryl-beta-D-5-ribose (rxn10786; gapfilling)
decaprenylphosphoryl-beta-D-5-ribose <=> decaprenylphosphoryl-beta-D-arabinofuranose (rxn10787; gapfilling)
2 H2O + GTP <=> 2 Phosphate + 2 H+ + GMP (rxn10791; gapfilling)
0.5 O2 + 2 Cytochrome c2+ <=> H2O + 2 Cytochrome c3+ (rxn10792; gapfilling)
S-Dihydroorotate + Menaquinone6 <=> Orotate + Menaquinol6 (rxn10793; gapfilling)
NO + O2- <=> Nitrate (rxn10795; gapfilling)
Acetyl-CoA + cys-1D-myo-inositol 2-deoxy-D-glucopyranoside <=> CoA + H+ + mycothiol (reduced) (rxn10796; gapfilling)
NADPH + H+ + Q <=> NADP + QH2 (rxn10799; gapfilling)
N-Acetyl-D-glucosamine + Inositol 1-phosphate <=> Phosphate + 1D-myo-inositol 2-Acetamido-2-deoxy-D-glucopyranoside (rxn10801; gapfilling)
H2O + mycothiol conjugated aldehyde <=> Formate + H+ + mycothiol (reduced) (rxn10803; gapfilling)
H2O + 1D-myo-inositol 2-Acetamido-2-deoxy-D-glucopyranoside <=> Acetate + 1D-myo-inositol 2-deoxy-D-glucopyranoside (rxn10807; gapfilling)
ATP + L-Cysteine + 1D-myo-inositol 2-deoxy-D-glucopyranoside <=> PPi + AMP + H+ + cys-1D-myo-inositol 2-deoxy-D-glucopyranoside (rxn10813; gapfilling)
H2O + maltooligosyltrehalose <=> TRHL + Maltopentaose (rxn10817; gapfilling)
NADPH + O2 + Menadione <=> H2O + NADP + phthiocol (oxidized) (rxn10849; gapfilling)
H2O + 1.5 O2 + Phosphate + Pyruvate + H+ <=> CO2 + 2 H2O2 + Acetylphosphate (rxn10878; gapfilling)
D-Lactate + Menaquinone6 <=> Pyruvate + Menaquinol6 (rxn10900; gapfilling)
NAD + D-glucose-6-phosphate <=> NADH + H+ + 6-phospho-D-glucono-1-5-lactone (rxn10902; gapfilling)
NADPH + Myristoyl-ACP + Malonyl-acyl-carrierprotein- <=> NADP + CO2 + 2 H+ + R-3-hydroxypalmitoyl-acyl-carrierprotein- + ACP (rxn10937; gapfilling)
CoA + Pyruvate + FMN + H+ <=> CO2 + Acetyl-CoA + FMNH2 (rxn10951; gapfilling)
16 NADPH + 15 H+ + Acetoacetyl-ACP + 7 Malonyl-acyl-carrierprotein- <=> 8 H2O + 16 NADP + 7 CO2 + 7 ACP + Octadecanoyl-ACP (rxn10954; gapfilling)
H+ + Nitrate + trdrd <=> H2O + Nitrite + trdox (rxn10966; gapfilling)
FADH2 + Menaquinone6 <=> FAD + Menaquinol6 (rxn10981; gapfilling)
L-Malate + Menaquinone6 <=> Oxaloacetate + Menaquinol6 (rxn10985; gapfilling)
NADPH + H+ + Malonyl-acyl-carrierprotein- + Palmitoyl-ACP <=> NADP + CO2 + ACP + R-3-Hydroxyoctadecanoyl-acyl-carrierprotein- (rxn10994; gapfilling)
NADPH + H+ + Menaquinone6 <=> NADP + Menaquinol6 (rxn10995; gapfilling)
H2O + FAD + 2-Oxoglutarate <=> CO2 + Succinate + FADH2 (rxn11004; gapfilling)
5-10-Methylenetetrahydrofolate + dUMP + FMNH2 <=> FMN + Tetrahydrofolate + dTMP (rxn11007; gapfilling)
NAD + L-Threonine <=> NADH + H+ + 2-Amino-acetoacetate (rxn11130; gapfilling)
Phosphate + Maltose <=> D-Glucose + Glucose-1-phosphate (rxn11139; gapfilling)
Pyruvate + L-Glutamate <=> 2-Oxoglutarate + D-Alanine (rxn11174; gapfilling)
L-Phenylalanine + 4-methylthio 2-oxobutyrate <=> L-Methionine + Phenylpyruvate (rxn11200; gapfilling)
L-Phenylalanine + p-hydroxyphenylpyruvate <=> L-Tyrosine + Phenylpyruvate (rxn11201; gapfilling)
L-Tryptophan + 4MOP <=> L-Leucine + Indolepyruvate (rxn11202; gapfilling)
L-Tryptophan + 3MOP <=> Indolepyruvate + L-Isoleucine (rxn11203; gapfilling)
L-Tryptophan + p-hydroxyphenylpyruvate <=> L-Tyrosine + Indolepyruvate (rxn11205; gapfilling)
L-Tyrosine + 4MOP <=> L-Leucine + p-hydroxyphenylpyruvate (rxn11206; gapfilling)
L-Tyrosine + 3MOP <=> L-Isoleucine + p-hydroxyphenylpyruvate (rxn11207; gapfilling)
L-Tyrosine + 4-methylthio 2-oxobutyrate <=> L-Methionine + p-hydroxyphenylpyruvate (rxn11208; gapfilling)
L-Phenylalanine + 4MOP <=> L-Leucine + Phenylpyruvate (rxn11209; gapfilling)
L-Phenylalanine + 3MOP <=> Phenylpyruvate + L-Isoleucine (rxn11210; gapfilling)
5-Dehydroquinate <=> H2O + 5-Dehydroshikimate (rxn11213; gapfilling)
NAD + 3-Isopropylmalate <=> NADH + CO2 + 4MOP (rxn11245; gapfilling)
L-Glutamine + Chorismate <=> Pyruvate + L-Glutamate + H+ + ABEE (rxn11258; gapfilling)
ribose-5-phosphate + dATP <=> H+ + PRPP + dAMP (rxn11267; gapfilling)
Xylose <=> beta-D-Xylose (rxn11288; gapfilling)
L-Arabinose <=> beta-L-Arabinose (rxn11289; gapfilling)
LACT <=> beta-Lactose (rxn11290; gapfilling)
L-Methionine + 4MOP <=> L-Leucine + 4-methylthio 2-oxobutyrate (rxn11346; gapfilling)
L-Methionine + 3MOP <=> L-Isoleucine + 4-methylthio 2-oxobutyrate (rxn11347; gapfilling)
L-Methionine + Indolepyruvate <=> L-Tryptophan + 4-methylthio 2-oxobutyrate (rxn11348; gapfilling)
0.5 O2 + p-hydroxyphenylpyruvate <=> CO2 + 4-Hydroxyphenylacetate (rxn11349; gapfilling)
ATP + D-Ribose + Nicotinamide <=> H2O + ADP + Nicotinamide ribonucleotide (rxn11355; gapfilling)
GDP-mannose + DMAPP <=> GDP + M_Polyprenyl_mannose (rxn11358; gapfilling)
keto mycolate (1 cyclopropanated rings) + M_Polyprenyl_mannose <=> M_PPM_keto_mycolate__1_cyclopropanated_rings (rxn11362; gapfilling)
H+ + Trehalose 6-phosphate + M_PPM_mycolate___2_cyclopropanated_rings <=> M_Polyprenyl_mannose + M_trehalose_mycolate_phosphate_2_cyclopropanated_rings (rxn11364; gapfilling)
H+ + Trehalose 6-phosphate + M_PPM_methoxy_mycolate__2_cyclopropanated_rings <=> M_Polyprenyl_mannose + M_trehalose_methoxy_mycolate_phosphate_2_cyclopropanated_rings (rxn11365; gapfilling)
Acetyl-CoA + H+ + Butyrate <=> Acetate + M_Butyrate_Coa (rxn11378; gapfilling)
NAD + M_3_Hydroxybutyryl_CoA <=> NADH + 2 H+ + Acetoacetyl-CoA (rxn11381; gapfilling)
FAD + H+ + 2-Methylbutyryl-CoA <=> FADH2 + M_2Methyl_but_2_enoyl_CoA (rxn11384; gapfilling)
H2O + M_2Methyl_but_2_enoyl_CoA <=> H+ + 2-methyl-3-hydroxy-butyryl-CoA (rxn11385; gapfilling)
2-Oxoglutarate + L-Valine <=> L-Glutamate + M_2_Keto_isovalerate (rxn11388; gapfilling)
NAD + CoA + H+ + M_2_Keto_isovalerate <=> NADH + CO2 + M_Isobutyryl_CoA (rxn11389; gapfilling)
FAD + M_Isobutyryl_CoA <=> FADH2 + M_Methylacrylyl_CoA (rxn11390; gapfilling)
H2O + M_Methylacrylyl_CoA <=> M_3_Hydroxy_isobutyryl_CoA (rxn11391; gapfilling)
H2O + M_3_Hydroxy_isobutyryl_CoA <=> CoA + 2 H+ + M_3_Hydroxy_isobutyrate (rxn11392; gapfilling)
NAD + M_3_Hydroxy_isobutyrate <=> NADH + H+ + M_R_Methylmalonate_semialdehyde (rxn11393; gapfilling)
NAD + CoA + M_R_Methylmalonate_semialdehyde <=> NADH + CO2 + Propionyl-CoA (rxn11394; gapfilling)
Acetyl-CoA + dTDP-4-amino-4,6-dideoxy-D-galactose <=> CoA + H+ + dTDP-4-acetamido-4,6-dideoxy-D-galactose (rxn11409; gapfilling)
ATP + fructoselysine <=> ADP + H+ + Fructoselysine 6-phosphate (rxn11510; conditional)
H2O + Fructoselysine 6-phosphate <=> L-Lysine + D-glucose-6-phosphate (rxn11511; conditional)
Pyruvate + H+ + Glycolate <=> H2O + 5-Hydroxy-2,4-dioxopentanoate (rxn11554; gapfilling)
NADPH + O2 + H+ + Cholesterol <=> H2O + NADP + Cholesterol-5alpha,6alpha-epoxide (rxn11556; conditional)
O2 + D-Arabinono-1,4-lactone <=> H2O2 + H+ + Dehydro-D-arabinono-1,4-lactone (rxn11561; conditional)
  requires: D-arabinono-1,4-lactone oxidase (EC 1.1.3.37)
ATP + H2CO3 + Geranoyl-CoA <=> ADP + Phosphate + H+ + Isohexenyl-glutaconyl-CoA (rxn11569; conditional)
beta-Carotene <=> Lycopene (rxn11573; gapfilling)
UDP-L-rhamnose + Flavonol 3-O-D-glucoside <=> UDP + H+ + Flavonol 3-O-rutinoside (rxn11579; conditional)
dATP + Depurinated DNA <=> Deoxyribose triphosphate + DNA adenine (rxn11580; conditional)
L-Glutamine + D-Glutamyl-peptide <=> NH3 + 5-L-Glutamyl-D-glutamyl-peptide (rxn11585; conditional)
Acetyl-CoA + N-Hydroxyarylamine <=> CoA + N-(Acetyloxy)benzenamine (rxn11588; conditional)
NAD + 2-Dehydro-3-deoxy-D-pentonate <=> NADH + H+ + 5-Hydroxy-2,4-dioxopentanoate (rxn11600; gapfilling)
2 H+ + Methanol + 5-Hydroxybenzimidazolylcob(I)amide <=> H2O + Co-Methyl-Co-5-hydroxybenzimidazolylcobamide (rxn11601; conditional)
Alcohol + trans-Cinnamoyl beta-D-glucoside <=> D-Glucose + Alkyl cinnamate (rxn11604; conditional)
UDP-N-acetylglucosamine + beta-D-Galactosyl-1,3-(N-acetyl-beta-D-glucosaminyl-1,6)-N-acetyl-D- galactosaminyl-R <=> UDP + H+ + N-Acetyl-beta-D-glucosaminyl-1,3-beta-D-galactosyl-1,3-(N-acetyl- beta-D-glucosaminyl-1,6)-N-acetyl-D-galactosaminyl-R (rxn11613; conditional)
NADPH + O2 + H+ + 19-Hydroxyandrostenedione <=> 2 H2O + NADP + 19-Oxoandrostendione (rxn11616; gapfilling)
H2O + 5,6beta-Epoxy-5beta-cholestane <=> 5alpha-Cholestan-5alpha,6beta-diol (rxn11622; conditional)
H2O + 5,6alpha-Epoxy-5alpha-cholestane <=> 5alpha-Cholestan-5alpha,6beta-diol (rxn11623; conditional)
H2O + 2 O2 + Adenosine <=> 2 H2O2 + H+ + 9-Riburonosyladenine (rxn11659; conditional)
  requires: nucleoside oxidase (H2O2-forming) (EC 1.1.3.39)
H2O + O2 + 5'-Dehydroadenosine <=> H2O2 + H+ + 9-Riburonosyladenine (rxn11660; conditional)
  requires: nucleoside oxidase (H2O2-forming) (EC 1.1.3.39)
NADH + O2 + 3beta-Hydroxy-4beta-methyl-5alpha-cholest-7-ene-4alpha-carbaldehyde <=> H2O + NAD + 3beta-Hydroxy-4beta-methyl-5alpha-cholest-7-ene-4alpha-carboxylate (rxn11661; conditional)
O2 + 2 5'-Oxoinosine <=> 2 H+ + 2 9-Riburonosylhypoxanthine (rxn11662; conditional)
  requires: nucleoside oxidase (EC 1.1.3.28)
H2O + NH3 + Acetylphosphate + trdox <=> Phosphate + Glycine + H+ + trdrd (rxn11676; conditional)
H2O + Methanamine + Acetylphosphate + trdox <=> Phosphate + H+ + Sarcosine + trdrd (rxn11677; conditional)
H2O + Acetylphosphate + (CH3)3N + trdox <=> Phosphate + H+ + BET + trdrd (rxn11678; conditional)
  requires: betaine reductase (EC 1.21.4.4)
dGTP + Depurinated DNA <=> Deoxyribose triphosphate + DNA containing guanine (rxn11679; conditional)
D-Threonine <=> Glycine + Acetaldehyde (rxn11729; conditional)
ATP + 2-Oxoglutarate + H2CO3 <=> ADP + Phosphate + H+ + Oxalosuccinate (rxn11735; conditional)
NADPH + O2 + H+ + Androstenedione <=> H2O + NADP + Testololactone (rxn11739; conditional)
NADPH + O2 + 17alpha-Hydroxyprogesterone <=> H2O + NADP + Acetate + Androstenedione (rxn11740; conditional)
H2O + 2 O2 + Choline <=> 2 H2O2 + H+ + BET (rxn11744; conditional)
  requires: choline oxidase (EC 1.1.3.17)
Squalene 2,3-oxide <=> Euphol (rxn11887; gapfilling)
D-Glucose + Acyl phosphate <=> Carboxylic acid + D-glucose-6-phosphate (rxn11913; conditional)
D-Mannose + Acyl phosphate <=> Carboxylic acid + D-mannose-6-phosphate (rxn11914; conditional)
D-Fructose + Acyl phosphate <=> Carboxylic acid + D-fructose-6-phosphate (rxn11915; conditional)
D-Fructose + Acyl phosphate <=> Carboxylic acid + D-fructose-1-phosphate (rxn11916; conditional)
6.06e-05 phosphatidylethanolamine ditetradecanoyl + 5.57e-05 phosphatidylethanolamine dihexadecanoyl + 5.15e-05 phosphatidylethanolamine dioctadecanoyl + 5.78e-05 Phosphatidylglycerol ditetradecanoyl + 5.33e-05 Phosphatidylglycerol dihexadecanoyl + 4.95e-05 Phosphatidylglycerol dioctadecanoyl + 5.35e-05 Diisoheptadecanoylphosphatidylethanolamine + 5.35e-05 Dianteisoheptadecanoylphosphatidylethanolamine + 6.06e-05 Diisotetradecanoylphosphatidylethanolamine + 5.8e-05 Diisopentadecanoylphosphatidylethanolamine + 5.8e-05 Dianteisopentadecanoylphosphatidylethanolamine + 5.57e-05 Diisohexadecanoylphosphatidylethanolamine + 5.14e-05 Diisoheptadecanoylphosphatidylglycerol + 5.14e-05 Dianteisoheptadecanoylphosphatidylglycerol + 5.78e-05 Diisotetradecanoylphosphatidylglycerol + 5.55e-05 Diisopentadecanoylphosphatidylglycerol + 5.55e-05 Dianteisopentadecanoylphosphatidylglycerol + 5.33e-05 Diisohexadecanoylphosphatidylglycerol + 2.85e-05 Palmitoylcardiolipin (B. subtilis) + 3.11e-05 Myristoylcardiolipin (B. subtilis) + 2.63e-05 Stearoylcardiolipin (B. subtilis) + 2.74e-05 Isoheptadecanoylcardiolipin (B. subtilis) + 2.74e-05 Anteisoheptadecanoylcardiolipin (B. subtilis) + 2.97e-05 Isopentadecanoylcardiolipin (B. subtilis) + 2.97e-05 Anteisopentadecanoylcardiolipin (B. subtilis) + 2.85e-05 Isohexadecanoylcardiolipin (B. subtilis) <=> Generic lipid content (rxn11921; gapfilling)
0.000129 lipopolysaccharide (Ecoli) + 0.000505 Peptidoglycan polymer (n subunits) <=> 0.000505 Peptidoglycan polymer (n-1 subunits) + Gram negative cell wall (rxn11922; gapfilling)
1.25e-05 tcam + 0.000168 Peptidoglycan polymer (n subunits) + 1.99e-05 glycerol teichoic acid (n=45), linked, unsubstituted + 1.44e-05 glycerol teichoic acid (n=45), linked, D-ala substituted + 1.07e-05 glycerol teichoic acid (n=45), linked, glucose substituted + 0.167 Lipoteichoic acid content <=> 0.000213 Peptidoglycan polymer (n-1 subunits) + Gram positive cell wall (rxn11923; gapfilling)
H2O + Pyrroloquinoline-quinone + Betaine aldehyde <=> H+ + BET + PQQH2 (rxn11931; gapfilling)
FAD + Glycolate <=> Glyoxalate + FADH2 (rxn11933; gapfilling)
Pyrroloquinoline-quinone + Choline <=> Betaine aldehyde + PQQH2 (rxn11935; gapfilling)
2-Oxoglutarate + D-Lysine <=> L-Glutamate + 2-Oxo-6-aminocaproate (rxn11943; conditional)
O2 + 2 PQQH2 <=> 2 H2O + 2 Pyrroloquinoline-quinone (rxn11945; gapfilling)

These steps belong to the pathway Other reactions. (part 9 of 10)